7-hydroxyflavone
Danio rerio, Comparative Toxicogenomics Database, MeSH C429845

Effects on cell and tissue processes:
- 7-hydroxyflavone results in increased chemosensory behavior (PMID 29499247)
- 7-hydroxyflavone results in decreased embryonic morphogenesis, in Embryo, Nonmammalian (PMID 27492224)
- 7-hydroxyflavone results in increased positive regulation of locomotion involved in locomotory behavior (PMID 29499247)
